L-tryptophan biosynthesis in Xanthomonas campestris pv. campestris (strain 8004)

Class: Amino-acid biosynthesis

Sub-pathway: L-tryptophan from chorismate
Step 2 of 5: Anthranilate phosphoribosyltransferase, gene trpD (XC_0483), UniProt Q4UZF9, EC 2.4.2.18
  N-(5-phospho-beta-D-ribosyl)anthranilate + diphosphate = 5-phospho-alpha-D-ribose 1-diphosphate + anthranilate [RHEA:11768]
  Cofactors: Mg(2+)
  Function: Catalyzes the transfer of the phosphoribosyl group of 5-phosphorylribose-1-pyrophosphate (PRPP) to anthranilate to yield N-(5'-phosphoribosyl)-anthranilate (PRA).
  Evidence for the pathway: by sequence model
Step 3 of 5: N-(5'-phosphoribosyl)anthranilate isomerase, gene trpF (XC_1573), UniProt Q4UWD4, EC 5.3.1.24
  N-(5-phospho-beta-D-ribosyl)anthranilate = 1-(2-carboxyphenylamino)-1-deoxy-D-ribulose 5-phosphate [RHEA:21540]
  Evidence for the pathway: by sequence model
Step 4 of 5: Indole-3-glycerol phosphate synthase, gene trpC (XC_0484), UniProt Q4UZF8, EC 4.1.1.48
  1-(2-carboxyphenylamino)-1-deoxy-D-ribulose 5-phosphate + H(+) = (1S,2R)-1-C-(indol-3-yl)glycerol 3-phosphate + CO2 + H2O [RHEA:23476]
  Evidence for the pathway: by sequence model
Step 5 of 5: Tryptophan synthase alpha chain, gene trpA (XC_1577), UniProt Q4UWD0, EC 4.2.1.20
  (1S,2R)-1-C-(indol-3-yl)glycerol 3-phosphate + L-serine = D-glyceraldehyde 3-phosphate + L-tryptophan + H2O [RHEA:10532]
  Evidence for the pathway: by sequence model
Step 5 of 5: Tryptophan synthase beta chain, gene trpB (XC_1575), UniProt Q4UWD2, EC 4.2.1.20
  (1S,2R)-1-C-(indol-3-yl)glycerol 3-phosphate + L-serine = D-glyceraldehyde 3-phosphate + L-tryptophan + H2O [RHEA:10532]
  Cofactors: pyridoxal 5'-phosphate
  Evidence for the pathway: by sequence model
